His_leader regulon
Shewanella piezotolerans WP3, RegPrecise 3

Biological process: Histidine biosynthesis
Regulator family: RF00514
Regulog: His_leader - Shewanellaceae
Regulator type: RNA regulatory element
Size: 8 genes in 1 operons
Method: comparative genomics reconstruction; positions are relative to the first gene's start codon

Regulated operons:
Operon hisG-hisD-hisC-hisB-hisH-hisA-hisF-hisI
  Element: CATCATCATCACCAT... at -173 (score 53.3)
  hisG (swp_3001): ATP phosphoribosyltransferase (EC 2.4.2.17)
  hisD (swp_3003): Histidinol dehydrogenase (EC 1.1.1.23)
  hisC (swp_3004): Histidinol-phosphate aminotransferase (EC 2.6.1.9)
  hisB (swp_3005): Histidinol-phosphatase (EC 3.1.3.15) / Imidazoleglycerol-phosphate dehydratase (EC 4.2.1.19)
  hisH (swp_3006): Imidazole glycerol phosphate synthase amidotransferase subunit (EC 2.4.2.-)
  hisA (swp_3007): Phosphoribosylformimino-5-aminoimidazole carboxamide ribotide isomerase (EC 5.3.1.16)
  hisF (swp_3008): Imidazole glycerol phosphate synthase cyclase subunit (EC 4.1.3.-)
  hisI (swp_3009): Phosphoribosyl-AMP cyclohydrolase (EC 3.5.4.19) / Phosphoribosyl-ATP pyrophosphatase (EC 3.6.1.31)
